Adam11: innate immunity interactions
Curated in InnateDB. Organism: Mus musculus.

Adam11 physically associates with Lgi1 (physical association). enzyme linked immunosorbent assay, brain, PMID 18974846
Adam11 physically associates with Lgi4 (physical association). enzyme linked immunosorbent assay, brain, PMID 18974846